Mir1839 (MGI:MGI:3837345)
Organism: Mus musculus
Type: Gene Ontology causal activity model

Other statements:
- Mir1839 (part of RISC complex) [direct assay: PMID 23185045]